Transport (pathway) (part 3 of 3)

ModelSEED model template for Gram-negative bacteria, version 7. Each reaction is followed by the functional roles that bring it into a model.

H+ [extracellular] + butanesulfonate [extracellular] <=> H+ [cytosol] + butanesulfonate [cytosol] (rxn12559; gapfilling)
H+ [extracellular] + Hypotaurine [extracellular] <=> H+ [cytosol] + Hypotaurine [cytosol] (rxn12560; gapfilling)
H+ [extracellular] + 3-Hydroxyisobutyrate [extracellular] <=> H+ [cytosol] + 3-Hydroxyisobutyrate [cytosol] (rxn12561; gapfilling)
2 H+ [extracellular] + Itaconate [extracellular] <=> 2 H+ [cytosol] + Itaconate [cytosol] (rxn12562; gapfilling)
H+ [extracellular] + Acetamide [extracellular] <=> H+ [cytosol] + Acetamide [cytosol] (rxn12563; gapfilling)
H+ [extracellular] + Biuret [extracellular] <=> H+ [cytosol] + Biuret [cytosol] (rxn12564; gapfilling)
H+ [extracellular] + 4-Hydroxybutanoate [extracellular] <=> H+ [cytosol] + 4-Hydroxybutanoate [cytosol] (rxn12565; gapfilling)
H+ [extracellular] + 5-Aminopentanoate [extracellular] <=> H+ [cytosol] + 5-Aminopentanoate [cytosol] (rxn12566; gapfilling)
H+ [cytosol] + 3-Sulfinoalanine [extracellular] <=> H+ [extracellular] + 3-Sulfinoalanine [cytosol] (rxn12567; gapfilling)
2 H+ [extracellular] + Ala-Gln [extracellular] <=> 2 H+ [cytosol] + Ala-Gln [cytosol] (rxn12568; gapfilling)
2 H+ [extracellular] + Malonate [extracellular] <=> 2 H+ [cytosol] + Malonate [cytosol] (rxn12569; gapfilling)
H+ [extracellular] + N-Acetylmethionine [extracellular] <=> H+ [cytosol] + N-Acetylmethionine [cytosol] (rxn12570; gapfilling)
H+ [extracellular] + Quinate [extracellular] <=> H+ [cytosol] + Quinate [cytosol] (rxn12571; gapfilling)
2 H+ [extracellular] + Citraconate [extracellular] <=> 2 H+ [cytosol] + Citraconate [cytosol] (rxn12572; gapfilling)
H+ [extracellular] + Epsilcapramine [extracellular] <=> H+ [cytosol] + Epsilcapramine [cytosol] (rxn12573; gapfilling)
H+ [extracellular] + D-Arabinose [extracellular] <=> H+ [cytosol] + D-Arabinose [cytosol] (rxn12574; gapfilling)
H+ [extracellular] + D-glucose-6-phosphate [extracellular] <=> H+ [cytosol] + D-glucose-6-phosphate [cytosol] (rxn12575; gapfilling)
  requires: Hexose phosphate transport protein UhpT
H+ [extracellular] + gly-pro-L [extracellular] <=> H+ [cytosol] + gly-pro-L [cytosol] (rxn12576; gapfilling)
H+ [extracellular] + Lipoamide [extracellular] <=> H+ [cytosol] + Lipoamide [cytosol] (rxn12577; gapfilling)
H+ [extracellular] + Ursin [extracellular] <=> H+ [cytosol] + Ursin [cytosol] (rxn12578; gapfilling)
H+ [extracellular] + Thyminose [extracellular] <=> H+ [cytosol] + Thyminose [cytosol] (rxn12579; gapfilling)
H+ [extracellular] + Phosphotyrosine [extracellular] <=> H+ [cytosol] + Phosphotyrosine [cytosol] (rxn12580; gapfilling)
H+ [extracellular] + Mannan [extracellular] <=> H+ [cytosol] + Mannan [cytosol] (rxn12581; gapfilling)
H+ [extracellular] + Glucose-1-phosphate [extracellular] <=> H+ [cytosol] + Glucose-1-phosphate [cytosol] (rxn12582; gapfilling)
H+ [extracellular] + Dulcose [extracellular] <=> H+ [cytosol] + Dulcose [cytosol] (rxn12583; gapfilling)
H+ [extracellular] + Sulfanilic acid [extracellular] <=> H+ [cytosol] + Sulfanilic acid [cytosol] (rxn12584; gapfilling)
H+ [extracellular] + 2-Hydroxybutyrate [extracellular] <=> H+ [cytosol] + 2-Hydroxybutyrate [cytosol] (rxn12585; gapfilling)
H+ [cytosol] + Octopamine [extracellular] <=> H+ [extracellular] + Octopamine [cytosol] (rxn12586; gapfilling)
H+ [extracellular] + D-Mannitol [extracellular] <=> H+ [cytosol] + D-Mannitol [cytosol] (rxn12587; gapfilling)
H+ [extracellular] + tricarballylate [extracellular] <=> H+ [cytosol] + tricarballylate [cytosol] (rxn12588; gapfilling)
H+ [extracellular] + SALC [extracellular] <=> H+ [cytosol] + SALC [cytosol] (rxn12589; gapfilling)
H+ [extracellular] + trans-4-Hydroxy-L-proline [extracellular] <=> H+ [cytosol] + trans-4-Hydroxy-L-proline [cytosol] (rxn12590; gapfilling)
2 H+ [extracellular] + Tartrate [extracellular] <=> 2 H+ [cytosol] + Tartrate [cytosol] (rxn12591; gapfilling)
H+ [extracellular] + methanesulfonate [extracellular] <=> H+ [cytosol] + methanesulfonate [cytosol] (rxn12592; gapfilling)
H+ [extracellular] + Laminarin [extracellular] <=> H+ [cytosol] + Laminarin [cytosol] (rxn12593; gapfilling)
2 H+ [extracellular] + Ala-His [extracellular] <=> 2 H+ [cytosol] + Ala-His [cytosol] (rxn12594; gapfilling)
H+ [extracellular] + Tween 20 [extracellular] <=> H+ [cytosol] + Tween 20 [cytosol] (rxn12595; gapfilling)
2 H+ [cytosol] + Agmatine [extracellular] <=> 2 H+ [extracellular] + Agmatine [cytosol] (rxn12597; gapfilling)
H+ [extracellular] + CELB [extracellular] <=> H+ [cytosol] + CELB [cytosol] (rxn12598; gapfilling)
2 H+ [extracellular] + Mucic acid [extracellular] <=> 2 H+ [cytosol] + Mucic acid [cytosol] (rxn12599; gapfilling)
H+ [extracellular] + gly-glu-L [extracellular] <=> H+ [cytosol] + gly-glu-L [cytosol] (rxn12600; gapfilling)
H+ [extracellular] + L-Cysteate [extracellular] <=> H+ [cytosol] + L-Cysteate [cytosol] (rxn12602; gapfilling)
H+ [extracellular] + L-Methionine S-oxide [extracellular] <=> H+ [cytosol] + L-Methionine S-oxide [cytosol] (rxn12603; gapfilling)
H+ [extracellular] + Urocanate [extracellular] <=> H+ [cytosol] + Urocanate [cytosol] (rxn12604; gapfilling)
H+ [extracellular] + 1,2-Propanediol [extracellular] <=> H+ [cytosol] + 1,2-Propanediol [cytosol] (rxn12606; gapfilling)
H+ [cytosol] + Isobutylamine [extracellular] <=> H+ [extracellular] + Isobutylamine [cytosol] (rxn12607; gapfilling)
H+ [extracellular] + gly-asp-L [extracellular] <=> H+ [cytosol] + gly-asp-L [cytosol] (rxn12608; gapfilling)
H+ [extracellular] + Thiourea [extracellular] <=> H+ [cytosol] + Thiourea [cytosol] (rxn12609; gapfilling)
H+ [extracellular] + Glycerol 2-phosphate [extracellular] <=> H+ [cytosol] + Glycerol 2-phosphate [cytosol] (rxn12610; gapfilling)
2 H+ [extracellular] + N-Acetyl-L-glutamate [extracellular] <=> 2 H+ [cytosol] + N-Acetyl-L-glutamate [cytosol] (rxn12612; gapfilling)
H+ [extracellular] + D-Cysteine [extracellular] <=> H+ [cytosol] + D-Cysteine [cytosol] (rxn12613; gapfilling)
2 H+ [extracellular] + Oxalate [extracellular] <=> 2 H+ [cytosol] + Oxalate [cytosol] (rxn12615; gapfilling)
H+ [extracellular] + ala-L-Thr-L [extracellular] <=> H+ [cytosol] + ala-L-Thr-L [cytosol] (rxn12616; gapfilling)
H+ [extracellular] + D-Glucosamine phosphate [extracellular] <=> H+ [cytosol] + D-Glucosamine phosphate [cytosol] (rxn12617; gapfilling)
H+ [extracellular] + Phycite [extracellular] <=> H+ [cytosol] + Phycite [cytosol] (rxn12618; gapfilling)
H+ [extracellular] + Melezitose [extracellular] <=> H+ [cytosol] + Melezitose [cytosol] (rxn12619; gapfilling)
H+ [extracellular] + L-Xylose [extracellular] <=> H+ [cytosol] + L-Xylose [cytosol] (rxn12620; gapfilling)
H+ [cytosol] + Cysteamine [extracellular] <=> H+ [extracellular] + Cysteamine [cytosol] (rxn12622; gapfilling)
H+ [extracellular] + L-Lyxitol [extracellular] <=> H+ [cytosol] + L-Lyxitol [cytosol] (rxn12623; gapfilling)
H+ [extracellular] + L-Sorbose [extracellular] <=> H+ [cytosol] + L-Sorbose [cytosol] (rxn12624; gapfilling)
H+ [cytosol] + L-alanylglycine [extracellular] <=> H+ [extracellular] + L-alanylglycine [cytosol] (rxn12625; gapfilling)
H+ [extracellular] + Glycogen [extracellular] <=> H+ [cytosol] + Glycogen [cytosol] (rxn12627; gapfilling)
H+ [extracellular] + ala-L-asp-L [extracellular] <=> H+ [cytosol] + ala-L-asp-L [cytosol] (rxn12628; gapfilling)
H+ [extracellular] + (S)-2-Aminobutanoate [extracellular] <=> H+ [cytosol] + (S)-2-Aminobutanoate [cytosol] (rxn12629; gapfilling)
H+ [extracellular] + N-Acetyl-D-glucosamine [extracellular] <=> H+ [cytosol] + N-Acetyl-D-glucosamine [cytosol] (rxn12630; gapfilling)
Acyl-CoA [extracellular] <=> Acyl-CoA [cytosol] (rxn12632; gapfilling)
dATP [extracellular] <=> dATP [cytosol] (rxn12647; gapfilling)
dGTP [extracellular] <=> dGTP [cytosol] (rxn12648; gapfilling)
Menaquinone 7 [extracellular] <=> Menaquinone 7 [cytosol] (rxn12664; gapfilling)
NADH [cytosol] + 3 H+ [cytosol] + Menaquinone 7 [cytosol] <=> NAD [cytosol] + 2 H+ [extracellular] + mql7 [cytosol] (rxn12665; gapfilling)
Pyridoxal [extracellular] <=> Pyridoxal [cytosol] (rxn12666; gapfilling)
H2CO3 [extracellular] + Na+ [extracellular] <=> H2CO3 [cytosol] + Na+ [cytosol] (rxn12800; gapfilling)
Sulfate [extracellular] + 2 Na+ [extracellular] <=> Sulfate [cytosol] + 2 Na+ [cytosol] (rxn12811; gapfilling)
Lanosterol [extracellular] <=> Lanosterol [cytosol] (rxn12860; gapfilling)
4,4-dimethylzymosterol [extracellular] <=> 4,4-dimethylzymosterol [cytosol] (rxn12861; gapfilling)
Fecosterol [extracellular] <=> Fecosterol [cytosol] (rxn12862; gapfilling)
Episterol [extracellular] <=> Episterol [cytosol] (rxn12863; gapfilling)
H+ [extracellular] + Oligopeptide [extracellular] <=> H+ [cytosol] + Oligopeptide [cytosol] (rxn13074; gapfilling)
Pyridoxol [extracellular] <=> Pyridoxol [cytosol] (rxn13097; gapfilling)
Sorbose [extracellular] <=> Sorbose [cytosol] (rxn13125; gapfilling)
H+ [extracellular] + beta-D-Fucose [extracellular] <=> H+ [cytosol] + beta-D-Fucose [cytosol] (rxn13126; gapfilling)
H+ [extracellular] + D-Gulitol [extracellular] <=> H+ [cytosol] + D-Gulitol [cytosol] (rxn13127; gapfilling)
H+ [extracellular] + Glucosamine [extracellular] <=> H+ [cytosol] + Glucosamine [cytosol] (rxn13128; gapfilling)
H+ [extracellular] + D-Rhamnose [extracellular] <=> H+ [cytosol] + D-Rhamnose [cytosol] (rxn13129; gapfilling)
2-methylbutyl acetate [cytosol] <=> 2-methylbutyl acetate [extracellular] (rxn13188; gapfilling)
2-Methylbutanal [cytosol] <=> 2-Methylbutanal [extracellular] (rxn13189; gapfilling)
2-methyl-1-butanol [cytosol] <=> 2-methyl-1-butanol [extracellular] (rxn13191; gapfilling)
2-methylpropanal [cytosol] <=> 2-methylpropanal [extracellular] (rxn13193; gapfilling)
2-phenylethanol [extracellular] <=> 2-phenylethanol [cytosol] (rxn13196; gapfilling)
3-Methylbutanal [cytosol] <=> 3-Methylbutanal [extracellular] (rxn13201; gapfilling)
Acetic ester [cytosol] <=> Acetic ester [extracellular] (rxn13214; gapfilling)
Isoamyl acetate [cytosol] <=> Isoamyl acetate [extracellular] (rxn13315; gapfilling)
Isoamyl alcohol [cytosol] <=> Isoamyl alcohol [extracellular] (rxn13316; gapfilling)
isobutyl acetate [cytosol] <=> isobutyl acetate [extracellular] (rxn13318; gapfilling)
Isobutyl alcohol [cytosol] <=> Isobutyl alcohol [extracellular] (rxn13319; gapfilling)
H+ [extracellular] + L-Isoleucine [cytosol] <=> H+ [cytosol] + L-Isoleucine [extracellular] (rxn13321; conditional)
  requires: L-methionine and branched-chain amino acid export protein YjeH
Tryptophol [cytosol] <=> Tryptophol [extracellular] (rxn13324; gapfilling)
H+ [extracellular] + L-Leucine [cytosol] <=> H+ [cytosol] + L-Leucine [extracellular] (rxn13339; conditional)
  requires: L-methionine and branched-chain amino acid export protein YjeH
N,N-bisformyl-dityrosine [cytosol] <=> N,N-bisformyl-dityrosine [extracellular] (rxn13362; gapfilling)
Oxaloacetate [cytosol] <=> Oxaloacetate [extracellular] (rxn13365; gapfilling)
octadecadienoate (n-C18:2) [extracellular] <=> octadecadienoate (n-C18:2) [cytosol] (rxn13366; gapfilling)
Phenethyl acetate [cytosol] <=> Phenethyl acetate [extracellular] (rxn13377; gapfilling)
H+ [cytosol] + Putrescine [extracellular] <=> H+ [extracellular] + Putrescine [cytosol] (rxn13392; gapfilling)
H+ [cytosol] + Spermine [extracellular] <=> H+ [extracellular] + Spermine [cytosol] (rxn13398; gapfilling)
H+ [extracellular] + heptadecanoate (C17:0) [extracellular] <=> H+ [cytosol] + heptadecanoate (C17:0) [cytosol] (rxn13478; gapfilling)
D-Alanine [extracellular] + Na+ [extracellular] <=> D-Alanine [cytosol] + Na+ [cytosol] (rxn13660; gapfilling)
H+ [extracellular] + chromate [extracellular] <=> H+ [cytosol] + chromate [cytosol] (rxn13686; gapfilling)
H2O2 [cytosol] + 2 H+ [cytosol] + 2 Cytochrome c2+ [extracellular] <=> 2 H2O [cytosol] + 2 Cytochrome c3+ [extracellular] (rxn13687; gapfilling)
0.5 O2 [cytosol] + 4 H+ [cytosol] + 2 Cytochrome c2+ [cytosol] => H2O [cytosol] + 2 H+ [extracellular] + 2 Cytochrome c3+ [cytosol] (rxn13688; gapfilling)
2 H+ [cytosol] + 2 Cytochrome c3+ [cytosol] + Ubiquinol-8 [cytosol] <=> 4 H+ [extracellular] + 2 Cytochrome c2+ [cytosol] + Ubiquinone-8 [cytosol] (rxn13689; gapfilling)
  requires: Ubiquinol-cytochrome C reductase iron-sulfur subunit (EC 1.10.2.2) AND Ubiquinol--cytochrome c reductase, cytochrome B subunit (EC 1.10.2.2) AND Ubiquinol-cytochrome C reductase, cytochrome C1 subunit
DMSO [cytosol] + mql7 [extracellular] <=> H2O [cytosol] + Methyl sulfide [cytosol] + Menaquinone 7 [extracellular] (rxn13692; gapfilling)
DMSO [cytosol] + methymenaquinol 7 [extracellular] <=> H2O [cytosol] + Methyl sulfide [cytosol] + methylmenaquinone 7 [extracellular] (rxn13693; gapfilling)
Formate [cytosol] + 2 H+ [extracellular] + methylmenaquinone 7 [extracellular] => CO2 [cytosol] + H+ [cytosol] + methymenaquinol 7 [extracellular] (rxn13700; gapfilling)
Formate [cytosol] + 2 H+ [extracellular] + Menaquinone 7 [extracellular] => CO2 [cytosol] + H+ [cytosol] + mql7 [extracellular] (rxn13701; gapfilling)
2 Fe+3 [cytosol] + mql7 [extracellular] <=> 2 H+ [cytosol] + 2 Fe+2 [cytosol] + Menaquinone 7 [extracellular] (rxn13702; gapfilling)
2 Fe+3 [cytosol] + methymenaquinol 7 [extracellular] <=> 2 H+ [cytosol] + 2 Fe+2 [cytosol] + methylmenaquinone 7 [extracellular] (rxn13703; gapfilling)
Fumarate [cytosol] + mql7 [extracellular] <=> Succinate [cytosol] + Menaquinone 7 [extracellular] (rxn13706; gapfilling)
Fumarate [cytosol] + methymenaquinol 7 [extracellular] <=> Succinate [cytosol] + methylmenaquinone 7 [extracellular] (rxn13707; gapfilling)
Formamide [cytosol] <=> Formamide [extracellular] (rxn13708; gapfilling)
Menaquinone 7 [cytosol] + H2 [extracellular] => mql7 [cytosol] (rxn13715; gapfilling)
H2 [cytosol] + methylmenaquinone 7 [extracellular] => methymenaquinol 7 [extracellular] (rxn13716; gapfilling)
H+ [extracellular] + Mg [cytosol] <=> H+ [cytosol] + Mg [extracellular] (rxn13722; gapfilling)
2 H+ [cytosol] + mql7 [extracellular] + Manganese(IV) oxide [cytosol] <=> 2 H2O [cytosol] + Mn2+ [cytosol] + Menaquinone 7 [extracellular] (rxn13723; gapfilling)
2 H+ [cytosol] + methymenaquinol 7 [extracellular] + Manganese(IV) oxide [cytosol] <=> 2 H2O [cytosol] + Mn2+ [cytosol] + methylmenaquinone 7 [extracellular] (rxn13724; gapfilling)
NADH [cytosol] + 5 H+ [cytosol] + Ubiquinone-8 [cytosol] <=> NAD [cytosol] + 4 H+ [extracellular] + Ubiquinol-8 [cytosol] (rxn13726; gapfilling)
NADH [cytosol] + 5 H+ [cytosol] + Menaquinone 7 [cytosol] <=> NAD [cytosol] + 4 H+ [extracellular] + mql7 [cytosol] (rxn13727; gapfilling)
NADH [cytosol] + 5 H+ [cytosol] + methylmenaquinone 7 [cytosol] <=> NAD [cytosol] + 4 H+ [extracellular] + methymenaquinol 7 [cytosol] (rxn13729; gapfilling)
Nitrate [cytosol] + mql7 [extracellular] <=> H2O [cytosol] + Nitrite [cytosol] + Menaquinone 7 [extracellular] (rxn13732; gapfilling)
Nitrate [cytosol] + methymenaquinol 7 [extracellular] <=> H2O [cytosol] + Nitrite [cytosol] + methylmenaquinone 7 [extracellular] (rxn13733; gapfilling)
2 H+ [cytosol] + Nitrite [cytosol] + 3 methymenaquinol 7 [extracellular] <=> 2 H2O [cytosol] + NH3 [cytosol] + 3 methylmenaquinone 7 [extracellular] (rxn13734; gapfilling)
2 H+ [cytosol] + Nitrite [cytosol] + 3 mql7 [extracellular] <=> 2 H2O [cytosol] + NH3 [cytosol] + 3 Menaquinone 7 [extracellular] (rxn13735; gapfilling)
Sulfite [cytosol] + 3 methymenaquinol 7 [extracellular] <=> 3 H2O [cytosol] + H2S [cytosol] + 3 methylmenaquinone 7 [extracellular] (rxn13746; gapfilling)
H+ [cytosol] + (CH3)3NO [cytosol] + Ubiquinol-8 [extracellular] <=> H2O [cytosol] + (CH3)3N [cytosol] + Ubiquinone-8 [extracellular] (rxn13748; gapfilling)
Tetrathionate [cytosol] + methymenaquinol 7 [extracellular] <=> 2 H2S2O3 [cytosol] + methylmenaquinone 7 [extracellular] (rxn13752; gapfilling)
NADH [cytosol] + H+ [cytosol] + 2 Na+ [cytosol] + Ubiquinone-8 [cytosol] <=> NAD [cytosol] + 2 Na+ [extracellular] + Ubiquinol-8 [cytosol] (rxn13753; gapfilling)
H+ [extracellular] + Arsenate [extracellular] <=> H+ [cytosol] + Arsenate [cytosol] (rxn13759; gapfilling)
Isoprene [extracellular] <=> Isoprene [cytosol] (rxn13765; gapfilling)
S-Ribosylhomocysteine [cytosol] <=> S-Ribosylhomocysteine [extracellular] (rxn13778; gapfilling)
3-4-dihydroxy-2-butanone4-phosphate [cytosol] <=> 3-4-dihydroxy-2-butanone4-phosphate [extracellular] (rxn13779; gapfilling)
2 H+ [extracellular] + Dephospho-CoA [extracellular] <=> 2 H+ [cytosol] + Dephospho-CoA [cytosol] (rxn13781; gapfilling)
NADP [cytosol] + GLCN [extracellular] <=> NADPH [cytosol] + H+ [cytosol] + 2-Dehydro-D-gluconate [extracellular] (rxn13790; gapfilling)
H2O [cytosol] + ATP [cytosol] + GABA [extracellular] => ADP [cytosol] + Phosphate [cytosol] + H+ [cytosol] + GABA [cytosol] (rxn13794; gapfilling)
5-Methylthioadenosine [cytosol] <=> 5-Methylthioadenosine [extracellular] (rxn13799; gapfilling)
L-Ascorbate [extracellular] + H+ [extracellular] <=> L-Ascorbate [cytosol] + H+ [cytosol] (rxn13811; gapfilling)
5'-Deoxyadenosine [cytosol] <=> 5'-Deoxyadenosine [extracellular] (rxn13822; gapfilling)
H2O [cytosol] + ATP [cytosol] + Fe [extracellular] => ADP [cytosol] + Phosphate [cytosol] + Fe [cytosol] + H+ [cytosol] (rxn13831; gapfilling)
H2O [cytosol] + ATP [cytosol] + N-Formyl-L-methionine [extracellular] => ADP [cytosol] + Phosphate [cytosol] + H+ [cytosol] + N-Formyl-L-methionine [cytosol] (rxn13832; gapfilling)
H2O [cytosol] + Gluconolactone [extracellular] <=> H+ [cytosol] + GLCN [extracellular] (rxn13836; gapfilling)
H+ [extracellular] + Glutarate [extracellular] <=> H+ [cytosol] + Glutarate [cytosol] (rxn13837; gapfilling)
H2O [cytosol] + ATP [cytosol] + H+ [cytosol] + K+ [extracellular] => ADP [cytosol] + Phosphate [cytosol] + 2 H+ [extracellular] + K+ [cytosol] (rxn13842; gapfilling)
H2O [cytosol] + ATP [cytosol] + D-Mannose [extracellular] => ADP [cytosol] + Phosphate [cytosol] + H+ [cytosol] + D-Mannose [cytosol] (rxn13849; gapfilling)
H2O [cytosol] + ATP [cytosol] + D-Mannitol [extracellular] => ADP [cytosol] + Phosphate [cytosol] + H+ [cytosol] + D-Mannitol [cytosol] (rxn13853; gapfilling)
H+ [extracellular] + cis,cis-Muconate [extracellular] <=> H+ [cytosol] + cis,cis-Muconate [cytosol] (rxn13854; gapfilling)
H+ [extracellular] + 2-oxohexanedioic acid [extracellular] <=> H+ [cytosol] + 2-oxohexanedioic acid [cytosol] (rxn13865; gapfilling)
H2O [cytosol] + ATP [cytosol] + Pseudomonas aeruginosa A-band lipopolysaccharide [cytosol] => ADP [cytosol] + Phosphate [cytosol] + H+ [cytosol] + Pseudomonas aeruginosa A-band lipopolysaccharide [extracellular] (rxn13875; gapfilling)
H2O [cytosol] + ATP [cytosol] + Phosphonate [extracellular] => ADP [cytosol] + Phosphate [cytosol] + H+ [cytosol] + Phosphonate [cytosol] (rxn13892; gapfilling)
  requires: Phosphonate ABC transporter permease protein phnE1 (TC 3.A.1.9.1) AND Phosphonate ABC transporter ATP-binding protein PtxA (TC 3.A.1.9.1) AND Phosphonate ABC transporter substrate-binding protein AND Phosphonate ABC transporter ATP-binding protein AND Phosphonate ABC transporter permease protein phnE2 (TC 3.A.1.9.1) AND Phosphonate ABC transporter permease protein phnE (TC 3.A.1.9.1) AND Phosphonate ABC transporter permease protein PtxC (TC 3.A.1.9.1) AND Phosphonate ABC transporter substrate-binding protein PtxB (TC 3.A.1.9.1) AND Phosphonate ABC transporter substrate-binding protein PhnD (TC 3.A.1.9.1) AND Phosphonate ABC transporter ATP-binding protein (TC 3.A.1.9.1) AND Phosphonate ABC transporter ATP-binding protein PhnC (TC 3.A.1.9.1) AND Phosphonate ABC transporter permease protein AND Phosphonate ABC transporter phosphate-binding periplasmic component (TC 3.A.1.9.1)
Acetylated Alginate [cytosol] <=> Acetylated Alginate [extracellular] (rxn13920; gapfilling)
2-heptyl-3-hydroxy-4-quinolone [cytosol] <=> 2-heptyl-3-hydroxy-4-quinolone [extracellular] (rxn13924; gapfilling)
Ubiquinol-8 [cytosol] + 2 Cytochrome c3+ [cytosol] => 2 H+ [extracellular] + Ubiquinone-8 [cytosol] + 2 Cytochrome c2+ [cytosol] (rxn14412; conditional)
  requires: Ubiquinol-cytochrome C reductase iron-sulfur subunit (EC 1.10.2.2) AND Ubiquinol--cytochrome c reductase, cytochrome B subunit (EC 1.10.2.2)
Menaquinol 8 [cytosol] + Cytochrome c3+ [cytosol] => 2 H+ [extracellular] + Menaquinone 8 [cytosol] + Cytochrome c2+ [cytosol] (rxn14414; conditional)
  requires: Menaquinone-cytochrome c reductase, cytochrome B subunit AND Menaquinone-cytochrome C reductase iron-sulfur subunit AND Menaquinone-cytochrome C oxidoreductase, cytochrome C subunit
0.5 O2 [cytosol] + 4 H+ [cytosol] + 3 Cytochrome c2+ [cytosol] <=> H2O [cytosol] + 2 H+ [extracellular] + 3 Cytochrome c3+ [cytosol] (rxn14415; conditional)
  requires: Alternative cytochrome c oxidase polypeptide CoxM (EC 1.9.3.1) AND Alternative cytochrome c oxidase polypeptide CoxP (EC 1.9.3.1) AND Alternative cytochrome c oxidase polypeptide CoxO (EC 1.9.3.1) AND Cytochrome c oxidase polypeptide III (EC 1.9.3.1) AND Cytochrome c oxidase polypeptide II (EC 1.9.3.1) AND Cytochrome c oxidase polypeptide I (EC 1.9.3.1) AND Alternative cytochrome c oxidase polypeptide CoxN (EC 1.9.3.1)
Ubiquinol-8 [cytosol] + Cytochrome-bd-ox [cytosol] => 2 H+ [extracellular] + Ubiquinone-8 [cytosol] + Cytochrome-bd-red [cytosol] (rxn14418; conditional)
  requires: Cytochrome d ubiquinol oxidase subunit II (EC 1.10.3.-) AND Cytochrome d ubiquinol oxidase subunit I (EC 1.10.3.-)
0.5 O2 [cytosol] + 4 H+ [cytosol] + Cytochrome-bd-red [cytosol] => H2O [cytosol] + 2 H+ [extracellular] + Cytochrome-bd-ox [cytosol] (rxn14419; conditional)
  requires: Cytochrome d ubiquinol oxidase subunit II (EC 1.10.3.-) AND Cytochrome d ubiquinol oxidase subunit I (EC 1.10.3.-)
Menaquinol 8 [cytosol] + Cytochrome-bd-ox [cytosol] => 2 H+ [extracellular] + Menaquinone 8 [cytosol] + Cytochrome-bd-red [cytosol] (rxn14420; conditional)
  requires: Cytochrome d ubiquinol oxidase subunit II (EC 1.10.3.-) AND Cytochrome d ubiquinol oxidase subunit I (EC 1.10.3.-)
Ubiquinol-8 [cytosol] + Cytochrome-bo-ox [cytosol] => 2 H+ [extracellular] + Ubiquinone-8 [cytosol] + Cytochrome-bo-red [cytosol] (rxn14421; conditional)
  requires: Cytochrome O ubiquinol oxidase subunit I (EC 1.10.3.-) AND Cytochrome O ubiquinol oxidase subunit II (EC 1.10.3.-) AND Cytochrome O ubiquinol oxidase subunit IV (EC 1.10.3.-) AND Cytochrome O ubiquinol oxidase subunit III (EC 1.10.3.-)
0.5 O2 [cytosol] + 4 H+ [cytosol] + Cytochrome-bo-red [cytosol] => H2O [cytosol] + 2 H+ [extracellular] + Cytochrome-bo-ox [cytosol] (rxn14422; conditional)
  requires: Cytochrome O ubiquinol oxidase subunit I (EC 1.10.3.-) AND Cytochrome O ubiquinol oxidase subunit II (EC 1.10.3.-) AND Cytochrome O ubiquinol oxidase subunit IV (EC 1.10.3.-) AND Cytochrome O ubiquinol oxidase subunit III (EC 1.10.3.-)
Menaquinol 8 [cytosol] + Cytochrome-aa-ox [cytosol] => 2 H+ [extracellular] + Menaquinone 8 [cytosol] + Cytochrome-aa-red [cytosol] (rxn14423; conditional)
  requires: Cytochrome aa3-600 menaquinol oxidase subunit III AND Cytochrome aa3-600 menaquinol oxidase subunit II AND Cytochrome aa3-600 menaquinol oxidase subunit IV AND Cytochrome aa3-600 menaquinol oxidase subunit I
0.5 O2 [cytosol] + 4 H+ [cytosol] + Cytochrome-aa-red [cytosol] => H2O [cytosol] + 2 H+ [extracellular] + Cytochrome-aa-ox [cytosol] (rxn14424; conditional)
  requires: Cytochrome aa3-600 menaquinol oxidase subunit III AND Cytochrome aa3-600 menaquinol oxidase subunit II AND Cytochrome aa3-600 menaquinol oxidase subunit IV AND Cytochrome aa3-600 menaquinol oxidase subunit I
Ubiquinol-8 [cytosol] + Cytochrome-cbb-ox [cytosol] => 2 H+ [extracellular] + Ubiquinone-8 [cytosol] + Cytochrome-cbb-red [cytosol] (rxn14425; conditional)
  requires: Type cbb3 cytochrome oxidase biogenesis protein CcoH AND Cytochrome c oxidase (cbb3-type) subunit CcoN (EC 1.9.3.1) AND Type cbb3 cytochrome oxidase biogenesis protein CcoG, involved in Cu oxidation AND Cytochrome c oxidase (cbb3-type) subunit CcoQ (EC 1.9.3.1) AND Type cbb3 cytochrome oxidase biogenesis protein CcoI AND Cytochrome c oxidase (cbb3-type) subunit CcoO (EC 1.9.3.1) AND Type cbb3 cytochrome oxidase biogenesis protein CcoS, involved in heme b insertion AND Cytochrome c oxidase (cbb3-type) subunit CcoP (EC 1.9.3.1)
0.5 O2 [cytosol] + 4 H+ [cytosol] + Cytochrome-cbb-red [cytosol] => H2O [cytosol] + 2 H+ [extracellular] + Cytochrome-cbb-ox [cytosol] (rxn14426; conditional)
  requires: Type cbb3 cytochrome oxidase biogenesis protein CcoH AND Cytochrome c oxidase (cbb3-type) subunit CcoN (EC 1.9.3.1) AND Type cbb3 cytochrome oxidase biogenesis protein CcoG, involved in Cu oxidation AND Cytochrome c oxidase (cbb3-type) subunit CcoQ (EC 1.9.3.1) AND Type cbb3 cytochrome oxidase biogenesis protein CcoI AND Cytochrome c oxidase (cbb3-type) subunit CcoO (EC 1.9.3.1) AND Type cbb3 cytochrome oxidase biogenesis protein CcoS, involved in heme b insertion AND Cytochrome c oxidase (cbb3-type) subunit CcoP (EC 1.9.3.1)
3 H+ [extracellular] + Nitrate [cytosol] + Cytochrome c2+ [cytosol] => H2O [cytosol] + Nitrite [cytosol] + Cytochrome c3+ [cytosol] (rxn14427; conditional)
  requires: Respiratory nitrate reductase beta chain (EC 1.7.99.4) AND Respiratory nitrate reductase gamma chain (EC 1.7.99.4) AND Respiratory nitrate reductase delta chain (EC 1.7.99.4) AND Respiratory nitrate reductase subunit, conjectural (EC 1.7.99.4) AND Assimilatory nitrate reductase large subunit (EC:1.7.99.4) AND Periplasmic nitrate reductase precursor (EC 1.7.99.4) AND Nitrate reductase cytochrome c550-type subunit AND Periplasmic nitrate reductase (EC 1.7.99.4) AND Respiratory nitrate reductase alpha chain (EC 1.7.99.4)
H2O [cytosol] + ATP [cytosol] + Chitobiose [extracellular] => ADP [cytosol] + Phosphate [cytosol] + H+ [cytosol] + Chitobiose [cytosol] (rxn18486; conditional)
  requires: Chitobiose ABC transporter, permease protein 2 AND Chitobiose ABC transporter, substrate-binding protein AND Chitobiose ABC transporter, ATP-binding protein 2 AND Chitobiose ABC transporter, permease protein 1 AND Chitobiose ABC transporter, ATP-binding protein 1
H2O [cytosol] + ATP [cytosol] + Sucrose [extracellular] => ADP [cytosol] + Phosphate [cytosol] + H+ [cytosol] + Sucrose [cytosol] (rxn18575; conditional)
  requires: Sucrose ABC transporter, substrate-binding protein AND Sucrose ABC transporter, permease protein 1 AND Sucrose ABC transporter, permease protein 2
Phosphoenolpyruvate [cytosol] + Chitobiose [extracellular] => Pyruvate [cytosol] + chitobiose-6-phosphate [cytosol] (rxn27342; conditional)
  requires: PTS system, N,N'-diacetylchitobiose-specific IIA component (EC 2.7.1.196) AND PTS system, N,N'-diacetylchitobiose-specific IIB component (EC 2.7.1.69) AND PTS system, chitobiose-specific IIA component AND PTS system, chitobiose-specific IIC component AND PTS system, N,N'-diacetylchitobiose-specific IIC component AND PTS system, N,N'-diacetylchitobiose-specific IIA component AND PTS system, chitobiose-specific IIA component (EC 2.7.1.69) AND PTS system, N,N'-diacetylchitobiose-specific IIA component (EC 2.7.1.69) AND PTS system, N,N'-diacetylchitobiose-specific IIB component (EC 2.7.1.196) AND PTS system, chitobiose-specific IIC component (EC 2.7.1.69) AND PTS system, chitobiose-specific IIB component (EC 2.7.1.69) AND PTS system, chitobiose-specific IIB component
Formate [cytosol] + Oxalate [extracellular] <=> Formate [extracellular] + Oxalate [cytosol] (rxn27362; conditional)
  requires: Oxalate/formate antiporter OR Major facilitator:Oxalate:Formate Antiporter OR Possible oxalate/formate antiporter OR Putative oxalate/formate antiporter
H+ [extracellular] + 4-Hydroxybenzoate [cytosol] <=> H+ [cytosol] + 4-Hydroxybenzoate [extracellular] (rxn29120; conditional)
  requires: AaeAB efflux system for hydroxylated, aromatic carboxylic acids, inner membrane subunit AaeB AND AaeAB efflux system for hydroxylated, aromatic carboxylic acids, membrane fusion component AaeA
H2O [cytosol] + ATP [cytosol] + Dulcose [extracellular] => ADP [cytosol] + Phosphate [cytosol] + H+ [cytosol] + Dulcose [cytosol] (rxn29768; conditional)
  requires: Galactitol/D-altritol ABC transporter, permease protein 2 AND Galactitol/D-altritol ABC transporter, substrate-binding protein AND Galactitol/D-altritol ABC transporter, ATP-binding protein AND Galactitol/D-altritol ABC transporter, permease protein 1
H2O [cytosol] + ATP [cytosol] + Glycerol [extracellular] => ADP [cytosol] + Phosphate [cytosol] + H+ [cytosol] + Glycerol [cytosol] (rxn29769; conditional)
  requires: Glycerol ABC transporter, permease protein GlpQ AND Glycerol ABC transporter, substrate-binding protein GlpV AND Glycerol ABC transporter, permease protein GlpP AND Glycerol ABC transporter, permease component AND Glycerol ABC transporter, ATP-binding protein GlpT AND Glycerol ABC transporter, ATP-binding protein GlpS
H2O [cytosol] + ATP [cytosol] + Xylitol [extracellular] => ADP [cytosol] + Phosphate [cytosol] + H+ [cytosol] + Xylitol [cytosol] (rxn29780; conditional)
  requires: Xylitol ABC transporter, periplasmic substrate-binding protein AND Xylitol ABC transporter, permease component AND Xylitol ABC transporter, ATP-binding component
H2O [cytosol] + ATP [cytosol] + Ciliatine [extracellular] => ADP [cytosol] + Phosphate [cytosol] + H+ [cytosol] + Ciliatine [cytosol] (rxn30453; conditional)
  requires: 2-aminoethylphosphonate ABC transporter permease protein II (TC 3.A.1.9.1) AND 2-aminoethylphosphonate ABC transporter permease protein I (TC 3.A.1.9.1) AND 2-aminoethylphosphonate ABC transporter periplasmic binding component (TC 3.A.1.9.1) AND 2-aminoethylphosphonate ABC transporter permease protein AND 2-aminoethylphosphonate ABC transporter substrate-binding protein AND 2-aminoethylphosphonate ABC transporter ATP-binding protein (TC 3.A.1.9.1)
Methanamine [cytosol] <=> Methanamine [extracellular] (rxn31759; conditional)
  requires: Monomethylamine permease
(CH3)2NH [cytosol] <=> (CH3)2NH [extracellular] (rxn33011; conditional)
  requires: Dimethylamine permease
n-Butanol [cytosol] <=> n-Butanol [extracellular] (rxn39175; spontaneous)
Fe+3 [extracellular] + Reduced-Rusticyanins [cytosol] <=> Fe+2 [extracellular] + Oxidized-Rusticyanins [cytosol] (rxn42163; conditional)
  requires: Rusticyanin AND iron:rusticyanin reductase (EC 1.16.98.1)
H+ [extracellular] + Arsenite [cytosol] <=> H+ [cytosol] + Arsenite [extracellular] (rxn42976; conditional)
  requires: Arsenite/antimonite:H+ antiporter ArsB
Zn2+ [extracellular] + H+ [extracellular] <=> Zn2+ [cytosol] + H+ [cytosol] (rxn43657; conditional)
  requires: Metal transporter, ZIP family AND Zinc transporter zupT AND putative ZIP domain zinc transporter AND zinc/iron permease AND Zinc transporter, ZIP family AND zinc transporter AND ZIP zinc transporter family protein
H+ [extracellular] + L-Valine [cytosol] <=> H+ [cytosol] + L-Valine [extracellular] (rxn44043; conditional)
  requires: L-methionine and branched-chain amino acid export protein YjeH
H+ [extracellular] + Pseudouridine [extracellular] <=> H+ [cytosol] + Pseudouridine [cytosol] (rxn44358; conditional)
  requires: Pseudouridine transporter PsuT (putative)
2 H+ [extracellular] + Li+ [cytosol] <=> 2 H+ [cytosol] + Li+ [extracellular] (rxn46534; conditional)
  requires: Na+ or Li+/H+ antiporter NhaB
5 H2O [cytosol] + H2S2O3 [cytosol] + 4 Cytochrome c3+ [cytosol] <=> 2 Sulfate [cytosol] + H+ [cytosol] + 10 H+ [extracellular] + 4 Cytochrome c2+ [cytosol] (rxn48583; conditional)
  requires: (Periplasmic sulfane dehydrogenase, molybdopterin-containing subunit SoxC AND Sulfur oxidation protein SoxZ AND Sulfur oxidation protein SoxX AND Periplasmic sulfane dehydrogenase, diheme c-type cytochrome subunit SoxD AND Sulfur oxidation protein SoxB AND Sulfur oxidation protein SoxY) OR Sulfur oxidation cycle carrier protein SoxY-Cys110-persulfide--sulfur compound transferase, SoxA subunit OR Sulfur oxidation cycle carrier protein, SoxY subunit OR Sulfur oxidation cycle carrier protein SoxY-Cys110-persulfide--sulfur compound transferase, SoxX subunit OR Sulfur oxidation cycle carrier protein, SoxZ subunit OR SoxZY-persulfide-sulfonate hydrolase, SoxB
10 H2O [cytosol] + Tetrathionate [cytosol] + 7 Cytochrome c3+ [cytosol] <=> 4 Sulfate [cytosol] + 20 H+ [extracellular] + 7 Cytochrome c2+ [cytosol] (rxn48586; conditional)
  requires: thiosulfate dehydrogenase (EC 1.8.2.2)